A KEGG ortholog group

Modules
- Multidrug resistance, efflux pump MexPQ-OpmE (M00769)

Functional classification
- KEGG Orthology (KO) > Brite Hierarchies > Protein families: genetic information processing > Transcription factors
- KEGG Orthology (KO) > Brite Hierarchies > Protein families: signaling and cellular processes > Antimicrobial resistance genes
- Transcription factors > Prokaryotic type > Helix-turn-helix > MerR family
- Antimicrobial resistance genes > Gene sets > Multipdrug resistance modules > Multidrug resistance, efflux pump MexPQ-OpmE

Name of this ortholog: MerR family transcriptional regulator, copper efflux regulator
KEGG ortholog K19591
Symbol: cueR

Genes in model organisms
- Escherichia coli K-12 MG1655: cueR
- Pseudomonas aeruginosa PAO1: cueR

Cross-references
- COG: COG0789

References
- Outten FW et al. Transcriptional activation of an Escherichia coli copper efflux regulon by the chromosomal MerR homologue, cueR. J Biol Chem 275:31024-9 (2000) doi:10.1074/jbc.M006508200
- Thaden JT et al. Quorum-sensing regulation of a copper toxicity system in Pseudomonas aeruginosa. J Bacteriol 192:2557-68 (2010) doi:10.1128/JB.01528-09
